Organism: Campylobacter concisus (strain 13826)

Sub-pathway: ADP-L-glycero-beta-D-manno-heptose from D-glycero-beta-D-manno-heptose 7-phosphate
Step 1 of 4: Bifunctional protein HldE, gene hldE (Ccon26_11780), UniProt A7ZE26, EC 2.7.1.167, 2.7.7.70
  D-glycero-beta-D-manno-heptose 7-phosphate + ATP = D-glycero-beta-D-manno-heptose 1,7-bisphosphate + ADP + H(+) [RHEA:27473]
  D-glycero-beta-D-manno-heptose 1-phosphate + ATP + H(+) = ADP-D-glycero-beta-D-manno-heptose + diphosphate [RHEA:27465]
  Function: Catalyzes the phosphorylation of D-glycero-D-manno-heptose 7-phosphate at the C-1 position to selectively form D-glycero-beta-D-manno-heptose-1,7-bisphosphate.
  Function: Catalyzes the ADP transfer from ATP to D-glycero-beta-D-manno-heptose 1-phosphate, yielding ADP-D-glycero-beta-D-manno-heptose.
  Evidence for the pathway: by sequence model
Step 3 of 4: Bifunctional protein HldE, gene hldE (Ccon26_11780), UniProt A7ZE26, EC 2.7.1.167, 2.7.7.70
  D-glycero-beta-D-manno-heptose 7-phosphate + ATP = D-glycero-beta-D-manno-heptose 1,7-bisphosphate + ADP + H(+) [RHEA:27473]
  D-glycero-beta-D-manno-heptose 1-phosphate + ATP + H(+) = ADP-D-glycero-beta-D-manno-heptose + diphosphate [RHEA:27465]
  Evidence for the pathway: by sequence model

Pathway: ADP-L-glycero-beta-D-manno-heptose biosynthesis (nucleotide-sugar biosynthesis) in Campylobacter concisus (strain 13826).
